# Agr2
Organism: Mus musculus
Protein name: Anterior gradient protein 2 homolog

Ligands in cell-cell communication lists:
Lypd3 (Ly6/PLAUR domain-containing protein 3): listed by Cain 2020, CellTalkDB, LIANA mouse consensus, OmniPath ligrecextra, Skelly 2018; PMID 25646014, 20888340, 32140067, 12592373
Muc2 (Mucin-2): listed by Baccin 2020, Cain 2020, LIANA mouse consensus; other ligand; curators' verdict: not expressed